# RGS19
Type: protein
Organism: Homo sapiens
Identifier: P49795
Protein name: Regulator of G protein signaling 19

Curated causal relations that act on it:
1. MAPK1 (Mitogen-activated protein kinase 1) up-regulates RGS19 by phosphorylation at Ser151 (EDYVSILsPKEVSLD).
  Evidence (PMID 10993892; Homo sapiens): Phosphorylation of gaip by erk2 were abrogated when serine at position 151 in the rgs domain was substituted by an alanine residue using site-directed mutagenesis. Furthermore, the lysosomal-autophagic pathway was not stimulated in s151a-gaip mutant-expressing cells when compared with wild-type gaip-expressing cells. These results demonstrate that the gtpase-activating protein activity of gaip is stimulated by erk2 phosphorylation.
  Evidence (PMID 15488168; Homo sapiens): Phosphorylation of gaip by erk2 were abrogated when serine at position 151 in the rgs domain was substituted by an alanine residue using site-directed mutagenesis. Furthermore, the lysosomal-autophagic pathway was not stimulated in s151a-gaip mutant-expressing cells when compared with wild-type gaip-expressing cells. These results demonstrate that the gtpase-activating protein activity of gaip is stimulated by erk2 phosphorylation.
2. CSNK2A1 (Casein kinase II subunit alpha) acts, with unknown effect, on RGS19 by phosphorylation at Ser24 (ADRPPSMsSHDTASP).
  Evidence (PMID 10760275; in vitro): Phosphorylation was Mn(2+)-dependent, using both purified CK2 and CCVs. Ser-24 was identified as one of the phosphorylation sites. Our results establish that GAIP is phosphorylated and that only the membrane pool is phosphorylated, suggesting that GAIP can be regulated by phosphorylation events taking place at the level of clathrin-coated pits and vesicles.
3. CSNK2A2 (Casein kinase II subunit alpha') acts, with unknown effect, on RGS19 by phosphorylation at Ser24 (ADRPPSMsSHDTASP).
  Evidence (PMID 10760275; in vitro): Phosphorylation was Mn(2+)-dependent, using both purified CK2 and CCVs. Ser-24 was identified as one of the phosphorylation sites. Our results establish that GAIP is phosphorylated and that only the membrane pool is phosphorylated, suggesting that GAIP can be regulated by phosphorylation events taking place at the level of clathrin-coated pits and vesicles.